Heme O biosynthesis in Shigella flexneri

Class: Porphyrin-containing compound metabolism

Sub-pathway: heme O from protoheme
Step 1 of 1: Protoheme IX farnesyltransferase, gene cyoE (SF0369), UniProt Q83SF7, EC 2.5.1.141
  heme b + (2E,6E)-farnesyl diphosphate + H2O = Fe(II)-heme o + diphosphate [RHEA:28070]
  Location: Cell inner membrane; Multi-pass membrane protein
  Function: Converts heme B (protoheme IX) to heme O by substitution of the vinyl group on carbon 2 of heme B porphyrin ring with a hydroxyethyl farnesyl side group.
  Evidence for the pathway: by sequence model
